Organism: Pyrobaculum neutrophilum (strain DSM 2338 / JCM 9278 / NBRC 100436 / V24Sta) (Thermoproteus neutrophilus)

Member: Bifunctional protein FolD, gene folD (Tneu_1909), UniProt B1YBM2, EC 1.5.1.5, 3.5.4.9
  (6R)-5,10-methylene-5,6,7,8-tetrahydrofolate + NADP(+) = (6R)-5,10-methenyltetrahydrofolate + NADPH [RHEA:22812]
  (6R)-5,10-methenyltetrahydrofolate + H2O = (6R)-10-formyltetrahydrofolate + H(+) [RHEA:23700]
  Evidence for the pathway: by sequence model

Pathway: tetrahydrofolate interconversion (one-carbon metabolism) in Pyrobaculum neutrophilum (strain DSM 2338 / JCM 9278 / NBRC 100436 / V24Sta) (Thermoproteus neutrophilus).
